Caption: Pathway for the degradation of Petroleum hydrocarbons by Microbacter sp. EMBS2025. The pathway shows the biodegradation of petroleum hydrocarbons by Microbacter sp. EMBS2025. Bio-emulsifiers facilitate hydrocarbon uptake, followed by transport via ABC transporters. n-Alkanes undergo terminal oxidation by alkB (P450), leading to alcohol, aldehyde, and fatty acid formation, which enter β-oxidation to produce acetyl-CoA for the TCA cycle. Aromatic hydrocarbons are degraded via dioxygenation by benABC, forming diols, which are further processed into catechol and protocatechuate, eventually funneling into central metabolism via acetyl-CoA
Paper: Whole genome sequence of petroleum hydrocarbon degrading novel strain Microbacter sp. EMBS2025 isolated from Chilika Lake, Odisha, India. Anuraj Nayarisseri, et al. Sci Rep. 2025;15(NA). PMC12313941, F8
Pathway figure: Pathway for the degradation of Petroleum hydrocarbons by Microbacter sp
